endo-1,4-beta-xylanase (glycosyl hydrolase 11 family) (EC 3.2.1.8): catalytic mechanism

These enzymes all belong to glycosyl hydrolase 11 (cellulase G) family (GH11). They are typically small (~20 kDa) with a conserved jelly-roll fold, that catalyse the hydrolysis of beta-1,4-xylan linkages using general acid/base catalysis with retention of the anomeric configuration via a covalent glycosyl-enzyme intermediate. Xylan is a major plant cell wall hemicellulose made up of 1,4-beta-linked and 1,3-beta-linked D-xylopyranose residues. These enzymes catalyse the endohydrolysis of the main- chain 1,4-beta-glycosidic bonds connecting the xylose subunits yielding various xylooligosaccharides and xylose. These enzymes are excellent targets for protein engineering experiments as xylanolytic activity is useful in biotechnological applications such as the bleaching of hardwood kraft pulp for paper manufacture as use of this protein is effective in reducing the amount of environmentally toxic chlorine and chlorine-containing chemicals used. It is also used in the processing of feed for livestock.
Reference protein: Endo-1,4-beta-xylanase, xlnA (P09850) of Niallia circulans (Bacillus circulans)
Reaction: xylobiose (CHEBI:28309) + water (CHEBI:15377) => beta-D-xylose (CHEBI:28161) + beta-D-xylose (CHEBI:28161)

Catalytic residues:
- Tyr97 (Tyr69 in PDB 1bvv chain A, CATH 2.60.120.180): electrostatic destabiliser
- Glu200 (Glu172 in PDB 1bvv chain A, CATH 2.60.120.180): proton shuttle (general acid/base)
- Tyr108 (Tyr80 in PDB 1bvv chain A, CATH 2.60.120.180): modifies pKa
- Glu106 (Glu78 in PDB 1bvv chain A, CATH 2.60.120.180): covalent catalysis, proton shuttle (general acid/base)
- Asn63 (Asn35 in PDB 1bvv chain A, CATH 2.60.120.180): modifies pKa

Mechanism proposal 1 (rating 3 of 3): Hydrolysis proceeds through a glycosyl-enzyme intermediate that is formed and hydrolysed via transition states with substantial oxocarbenium ion character. More specifically: Glu172 acts as a general acid to protonate the leaving oxygen atom, leading to a oxocarbenium-like transtion state from xylan substrate, activating the substrate for nucleophilic attack by Glu78. This forms a glycosyl-enzyme intermediate. Glu172 acts as a general base to activate the water molecule, which makes a nucleophilic attack on the C1 atom of the intermediate. Again, the reaction proceeds through an oxocarbenium-like transition state to complete. The enzyme forces the substrate sugar into a 2,5B (or Boat) conformation, which places C5, O5, C1 and C2 in a planar arrangement, for the intermediate. A conformation that is stabilised by Tyr69. This fulfils the stereochemical requirements for the oxocarbenium ion-like transition state of the retaining mechanism.
Step 1. 
References: Structures and mechanisms of glycosyl hydrolases (PMID:8535779); Computational mutagenesis reveals the role of active-site tyrosine in stabilising a boat conformation for the substrate: QM/MM molecular dynamics studies of wild-type and mutant xylanases (PMID:19156310); Mutational and crystallographic analyses of the active site residues of the bacillus circulans xylanase (PMID:8019418); Sugar Ring Distortion in the Glycosyl-Enzyme Intermediate of a Family G/11 Xylanase†,‡ (PMID:10220321); Three-dimensional structure of endo-1,4-beta-xylanase II from Trichoderma reesei: two conformational states in the active site. (PMID:8013449); X-ray crystallographic studies of family 11 xylanase Michaelis and product complexes: implications for the catalytic mechanism (PMID:24419374); Determination of steady-state kinetic parameters for a xylanase-catalyzed hydrolysis of neutral underivatized xylooligosaccharides by mass spectrometry (PMID:17475200); Direct determination of protonation states and visualization of hydrogen bonding in a glycoside hydrolase with neutron crystallography (PMID:26392527); Hydrogen bonding and catalysis: a novel explanation for how a single amino acid substitution can change the ph optimum of a glycosidase (PMID:10860737); Oligosaccharide binding to family 11 xylanases: both covalent intermediate and mutant product complexes display2,5Bconformations at the active centre (PMID:11526340); Three-dimensional Structure of Endo-1,4-β-xylanase I fromAspergillus niger: Molecular Basis for its Low pH Optimum (PMID:8890913); Characterizing the pH-dependent stability and catalytic mechanism of the family 11 xylanase from the alkalophilic Bacillus agaradhaerens (PMID:12559743); Catalysis and specificity in enzymatic glycoside hydrolysis: a 2,5B conformation for the glycosyl-enzyme intermediate revealed by the structure of the Bacillus agaradhaerens family 11 xylanase (PMID:10381409)
